Pathway figure: Tim-3 Negatively Regulates IL-12 Expression by Monocytes in HCV Infection
Paper: Tim-3 Negatively Regulates IL-12 Expression by Monocytes in HCV Infection. Ying Zhang, et al. PLoS One. 2011;6(5):e19664. PMC3102652, F9

Caption: We have previously shown that HCV core/gC1qR interaction up-regulates PD-1 and SOCS-1 negative signaling molecules, leading to suppression of TLR-mediated IL-12 production. In this study, we further demonstrated that the Tim-3 inhibitory pathway is involved in the HCV core/gC1qR-induced inhibition of IL-12 expression by M/MФ during HCV infection. Specifically, we found that Tim-3 can be up-regulated by HCV core/gC1qR interaction, which in turn, inhibits TLR-mediated IL-12 production. We also found that Tim-3 can crosstalk with other inhibitory molecules such as PD-1 and SOCS-1 to coordinately inhibit TLR-mediated IL-12 signaling pathways during HCV infection. We conclude that HCV-mediated innate immune dysregulation (impaired M/MФ IL-12 production) may ultimately lead to adaptive Th1/Tc1 dysfunction, and thus, HCV persistence.
